One subsystem of iYL1228, a genome-scale metabolic model of Klebsiella pneumoniae subsp. pneumoniae MGH 78578: 13 reactions and 21 genes.

1. Fumarase, EC 4.2.1.2
   Fumarate + H2O <-> L-Malate  (cytosol)
   Genes: fumA or fumC

2. Malate dehydrogenase, EC 1.1.1.37, 1.1.1.299
   L-Malate + Nicotinamide adenine dinucleotide <-> H+ + Nicotinamide adenine dinucleotide - reduced + Oxaloacetate  (cytosol)
   Genes: mdh

3. Citrate synthase, EC 2.3.3.16, 2.3.3.1, 2.3.3.3
   Acetyl-CoA + H2O + Oxaloacetate -> Citrate + Coenzyme A + H+  (cytosol)
   Genes: gltA

4. Aconitase (half-reaction A, Citrate hydro-lyase), EC 4.2.1.3
   Citrate <-> Cis-Aconitate + H2O  (cytosol)
   Genes: acnB or acnA

5. Aconitase (half-reaction B, Isocitrate hydro-lyase), EC 4.2.1.3
   Cis-Aconitate + H2O <-> Isocitrate  (cytosol)
   Genes: acnB or acnA

6. Isocitrate dehydrogenase (NADP), EC 1.1.1.42
   Isocitrate + Nicotinamide adenine dinucleotide phosphate <-> 2-Oxoglutarate + CO2 + Nicotinamide adenine dinucleotide phosphate - reduced  (cytosol)
   Genes: icdA

7. 2-Oxogluterate dehydrogenase, EC 1.2.1.52, 2.3.1.61, 1.8.1.4, 1.2.4.2
   2-Oxoglutarate + Coenzyme A + Nicotinamide adenine dinucleotide -> CO2 + Nicotinamide adenine dinucleotide - reduced + Succinyl-CoA  (cytosol)
   Genes: sucA and lpdA and sucB

8. Succinyl-CoA synthetase (ADP-forming), EC 6.2.1.5
   ATP C10H12N5O13P3 + Coenzyme A + Succinate <-> ADP C10H12N5O10P2 + Phosphate + Succinyl-CoA  (cytosol)
   Genes: sucC and sucD

9. Citrate lyase, EC 4.1.3.6
   Citrate -> Acetate + Oxaloacetate  (cytosol)
   Genes: KPN_00056 and citF2 and citD2 and citE2

10. Malate dehydrogenase (ubiquinone 8 as acceptor)
   L-Malate + Ubiquinone-8 -> Oxaloacetate + Ubiquinol-8  (cytosol)
   Genes: mqo

11. Malate dehydrogenase (menaquinone 8 as acceptor)
   L-Malate + Menaquinone 8 -> Menaquinol 8 + Oxaloacetate  (cytosol)
   Genes: mqo

12. Fumarate reductase
   Fumarate + Menaquinol 8 -> Menaquinone 8 + Succinate  (cytosol)
   Genes: frdB and frdC and frdD and frdA

13. Fumarate reductase, EC 1.3.99.1
   2-Demethylmenaquinol 8 + Fumarate -> 2-Demethylmenaquinone 8 + Succinate  (cytosol)
   Genes: frdB and frdD and frdC and frdA

Subsystem: Citric Acid Cycle